Operon: ydhQ
Species: Escherichia coli K-12 MG1655
Database: RegulonDB 14.5
Location: 1744871-1746127, reverse strand
Promoter sequences: the transcription start is the capital letter

Genes in order:
1. ydhQ (b1664): putative adhesin-related protein YdhQ

Transcription units:
- ydhQ, from promoter ydhQp (sigma32), start -75 from ydhQ, sequence acaacccaataattcgtgtatcagagtttaaacagagttgtttgccaccatctcaaatctGtcgtggataaatcctccgta. Weak evidence.
